Regulator: SMAD9
Type: protein
Organism: Homo sapiens
Identifier: O15198
Protein name: SMAD family member 9

Targets:
SMAD9 is a component of SMAD8/SMAD4 (complex). PMID 20957627, PMID 9371779
SMAD9 up-regulates SMAD4 by phosphorylation. PMID 20957627